Pantothenate and CoA Biosynthesis in an organism that the file does not name
Subsystem of OptFlux repository model iSR432, a genome-scale metabolic model of an organism that the file does not name. It holds 4 reactions.

1. adenosylmethionine-8-amino-7-oxononanoatetransaminase, EC 2.6.1.62
   8-Amino-7-oxononanoate + S-Adenosyl-L-methionine <=> S-Adenosyl-4-methylthio-2-oxobutanoate + 7,8-Diaminononanoate  (cytosol)

2. dethiobiotinsynthase, EC 6.3.3.3
   ATP C10H12N5O13P3 + CO2 + 7,8-Diaminononanoate <=> ADP C10H12N5O10P2 + Dethiobiotin + 3 H+ + Phosphate  (cytosol)

3. biotinsynthase, EC 2.8.1.6
   Dethiobiotin + Sulfur <=> Biotin + 2 H+  (cytosol)

4. _3-methyl-2-oxobutanoatehydroxymethyltransferase, EC 2.1.2.11
   3-Methyl-2-oxobutanoate + H2O + 5,10-Methylenetetrahydrofolate => 2-Dehydropantoate + 5,6,7,8-Tetrahydrofolate  (cytosol)